aloesone biosynthesis II

Organisms with evidence: Aloe arborescens
Source: MetaCyc
The source copy stores no step order; order and directions below are inferred from shared metabolites.

Identifier: PWY-6310
Pathway class: Polyketide Biosynthesis
Expected taxonomic range: Aloe
Expected taxonomic range: Aloe

Reaction steps:
1. 7 malonyl-CoA + 6 H+ => heptaketide pyrone + 7 coenzyme A + 7 CO2 + H2O (EC 2.3.1.-; RXN-10733)
   enzyme: heptaketide pyrone synthase [Aloe arborescens], encoded by PKS3 (C4MBZ5)
2. heptaketide pyrone => heptaketide pyrone intermediate (RXN-10730)
   no enzyme is linked to this step in the database
3. H+ + heptaketide pyrone intermediate => aloesone + CO2 (RXN-10731)
   no enzyme is linked to this step in the database
4. aloesone + D-glucopyranose => aloesin + H2O + H+ (EC 2.4.1.-; RXN-10732)
   no enzyme is linked to this step in the database
5. 6 malonyl-CoA + 5 H+ => hexaketide pyrone + 6 coenzyme A + 6 CO2 + H2O (EC 2.3.1.-; RXN-10725)
   enzyme: hexaketide pyrone synthase [Aloe arborescens], encoded by PKS3 (C4MBZ5)
6. hexaketide pyrone + D-glucopyranose => aloenin (RXN-10729)
   no enzyme is linked to this step in the database

Genes (1): PKS3
